References for The Cercozoan Amoeba Octotrico Peptide Repeat (CAOPR) Family (TC 9.B.412)
============================================================

Oberleitner, L., G. Poschmann, L. Macorano, S. Schott-Verdugo, H. Gohlke, K. Stühler, and E.C.M. Nowack. (2020). The Puzzle of Metabolite Exchange and Identification of Putative Octotrico Peptide Repeat Expression Regulators in the Nascent Photosynthetic Organelles of. Front Microbiol 11: 607182.